12-hydroxyabieta-8,11,13-trien-7-one (cpd32061) in ModelSEED biochemistry

formula C20H28O2, charge 0, mass 300.44; SMILES CC(C)c1cc2c(cc1O)[C@@]1(C)CCCC(C)(C)[C@@H]1CC2=O; InChIKey IPEHJNRNYPOFII-AZUAARDMSA-N

Synonyms: (+)-sugiol; sugiol

MetaCyc CPD-20267; ChEBI 138961

Formed in:
- 2 O2 + Ferruginol + 2 Reduced flavin <=> 3 H2O + 2 H+ + 2 Flavin + 12-hydroxyabieta-8,11,13-trien-7-one (rxn40730, EC 1.14.14.65)
- 2 O2 + Ferruginol + 2 reduced [NADPH--hemoprotein reductase] <=> 3 H2O + 2 H+ + 12-hydroxyabieta-8,11,13-trien-7-one + 2 oxidized [NADPH--hemoprotein reductase] (rxn53899)